Organism: Homo sapiens
Cofactors: Heme
EC: 1.14.13.-; 1.14.13.157; 1.14.13.32; 1.14.13.67; 1.14.13.97

Function:
Cytochromes P450 are a group of heme-thiolate monooxygenases. In liver microsomes, this enzyme is involved in an NADPH-dependent electron transport pathway. It performs a variety of oxidation reactions (e.g. caffeine 8-oxidation, omeprazole sulphoxidation, midazolam 1'-hydroxylation and midazolam 4-hydroxylation) of structurally unrelated compounds, including steroids, fatty acids, and xenobiotics. Acts as a 1,8-cineole 2-exo-monooxygenase. The enzyme also hydroxylates etoposide.

Reactions catalysed:
Caffeine + NADH + Oxygen => Theophylline + NAD + Water + Formaldehyde
Etoposide + Oxygen + NADH => Etoposide catechol + Water + Formaldehyde + NAD
Imipramine + Oxygen + NADH => Desipramine + Water + Formaldehyde + NAD
Cyclophosphamide + Oxygen + NADPH + Hydrogen Ion => 4-Hydroxycyclophosphamide + Water + NADP
Tamoxifen + Oxygen + NADPH + Hydrogen Ion => N-Desmethyltamoxifen + Water + Formaldehyde + NADP
Ifosfamide => 4-Hydroxyifosfamide
4-Hydroxytamoxifen + Oxygen + NADPH + Hydrogen Ion => Endoxifen + Water + Formaldehyde + NADP
Teniposide + Oxygen + NADH => Teniposide catechol derivative + Formaldehyde + NAD + Water
2-Oxoclopidogrel => Active Metabolite of Clopidogrel
Cyclophosphamide + Oxygen + Water => Chloroacetaldehyde + 3-Dechloroethylifosfamide + Hydrogen peroxide
4-Hydroxycyclophosphamide + NAD => 4-Ketocyclophosphamide + NADH
Ifosfamide + Oxygen + NADPH + Hydrogen Ion => 4-Hydroxyifosfamide + Water + NADP
Ifosfamide + Oxygen + Water => Chloroacetaldehyde + 3-Dechloroethylifosfamide + 2-Dechloroethylifosfamide + Hydrogen peroxide
Prednisone + Hydrogen Ion => Prednisolone
Methadone => 2-ethyl-1,5-dimethyl-3,3-diphenylpyrrolinium (EDDP)
Felbamate + Oxygen + NADPH + Hydrogen Ion => p-Hydroxyfelbamate + Water + NADP
Felbamate + Oxygen + NADPH + Hydrogen Ion => 2-Hydroxyfelbamate + Water + NADP
Codeine + Oxygen + NADH => Norcodeine + Water + Formaldehyde + NAD
Tamoxifen + NADPH + Hydrogen Ion + Oxygen => α-Hydroxytamoxifen + Water + NADP
N-Desmethyltamoxifen + Oxygen + NADPH + Hydrogen Ion => N,N-Didesmethyltamoxifen + Water + NADP + Formaldehyde
N-Desmethyltamoxifen + Oxygen + NADPH + Hydrogen Ion => α-Hydroxy-N-desmethyl-tamoxifen + Water + NADP
Carbamazepine + Oxygen + NADH + Hydrogen Ion => Carbamazepine-10,11-epoxide + Water + NAD
Carbamazepine + Oxygen + NADPH + Hydrogen Ion => 3-Hydroxycarbamazepine + Water + NADPH
3-Hydroxycarbamazepine + Oxygen + NADPH + Hydrogen Ion => 2,3-Dihydroxycarbamazepine + Water + NADP
2-Hydroxycarbamazepine => 2-Hydroxyiminostilbene
Ibuprofen + Oxygen + NADPH + Hydrogen Ion => 2-Hydroxyibuprofen + Water + NADP
Lidocaine + Oxygen + NADH => Monoethylglycinexylidide + Water + Formaldehyde + NAD
Caffeine + Oxygen + Water => 1,3,7-Trimethyluric acid + Hydrogen peroxide
Clomipramine + Oxygen + NADH => Desmethylclomipramine + Formaldehyde + NAD + Water
Lidocaine + Oxygen + NADPH + Hydrogen Ion => 3-Hydroxylidocaine + Water + NADP
Tramadol + Oxygen + NADH => N-Desmethyltramadol + Formaldehyde + NAD + Water
N-Desmethyltramadol + Oxygen + NADH => N,N-Didesmethyltramadol + Formaldehyde + NAD + Water
Etoposide => Pyrocatechol
Doxepin + Oxygen + NADH => N-Desmethyldoxepin + Formaldehyde + NAD + Water
Nevirapine + Oxygen + NADPH + Hydrogen Ion => 12-Hydroxynevirapine + Water + NADP
Nevirapine + Oxygen + NADPH + Hydrogen Ion => 2-Hydroxynevirapine + Water + NADP
Nevirapine + Oxygen + NADPH + Hydrogen Ion => 8-Hydroxynevirapine + Water + NADP
Venlafaxine + Oxygen + NADH => N-Desmethylvenlafaxine + Formaldehyde + NAD + Water
O-Desmethylvenlafaxine + Oxygen + NADH => N,O-Didesmethylvenlafaxine + Formaldehyde + NAD + Water
Mycophenolic acid + Oxygen + NADH => 6-O-Desmethyl-mycophenolic acid + Formaldehyde + NAD + Water
Acetaminophen + NAD => NAPQI + NADH
Sorafenib + Water + Oxygen => Sorafenib N-oxide + Hydrogen peroxide
Artemether + Oxygen + NADH => Dihydroartemisinin (DHA) + Formaldehyde + NAD + Water
Fluoxetine + Oxygen + NADH => Norfluoxetine + Water + Formaldehyde + NAD
Celecoxib + Oxygen + NADPH + Hydrogen Ion => Hydroxycelecoxib + Water + NADP
Tamoxifen N-oxide + Water + NADP => Tamoxifen + Oxygen + NADPH + Hydrogen Ion
Irinotecan => APC
Irinotecan => NPC
Vinblastine => Desacetylvinblastine
Vinorelbine => 4-O-deacetyl vinorelbine
Phenytoin arene-oxide + Water => Phenytoin dihydrodiol
Hydroxyphenytoin + Oxygen + NADPH + Hydrogen Ion => Phenytoin catechol + Water + NADP
Irinotecan + 2 Oxygen + 2 [Reduced NADPH---hemoprotein reductase] => NPC + Glutaral + 2 Water + 2 [Oxidized NADPH---hemoprotein reductase]
Ticlopidine + Hydrogen Ion + Oxygen + NADPH => 2-Oxoticlopidine + NADP + Water
2-Oxoticlopidine => UR-4501
Cilostazol => 4-Hydroxycilostazol
Losartan + Oxygen + FMNH2 => Losartan carboxaldehyde + Hydrogen Ion + Water + FMN
Losartan carboxaldehyde + Oxygen + FMNH2 => Losartan carboxylic acid + Hydrogen Ion + Water + FMN
Zidovudine + Oxygen + FMNH2 + NADPH => 3'-Amino-3'-deoxythymidine + Hydrogen Ion + Water + FMN + NADP
2,2',3,4,4',5,5'-Heptachlorobiphenyl => 2'-Hydroxy-2,2',3,4,4',5,5'-Heptachlorobiphenyl

Enzyme or complex: Cytochrome P450 3A4 (CYP3A4, UniProt P08684)